Organism: Fusarium proliferatum LF061
Core enzymes: NRPS

Genes, in cluster order
- kivr (AEN14637.1; 390 aa, -): ketoisovalerate reductase KIVR
- fpBeas (AEN14638.1; 3092 aa, +): nonribosomal peptide synthetase FpBEAS

References: PMID 23832252, doi:10.1007/s11427-013-4505-1

The cluster makes beauvericin (FunBGCs FBGC00075).